Transcritpional_activation
Type: phenotype
Organism: Homo sapiens
Identifier: SIGNOR-PH205

Curated causal relations that act on it:
1. H3C1 (Histone H3.1) up-regulates the activity of Transcritpional_activation (phenotype) (indirect).
  Evidence (PMID 22266761; Homo sapiens): Widely described to be associated with active chromatin, H3K36 methylation has also been implicated in transcriptional repression, alternative splicing, dosage compensation, DNA replication and repair
2. SAGA complex (complex: ATXN7, SUPT3H, TADA3, TAF5L, SUPT7L, TAF10, ATXN7L3, TAF1A, TAF12, TAF9, TAF2, TAF8, TADA2B, SUPT20H, KAT2A, KAT2B, TADA1, SGF29, ENY2, USP22, TRRAP, TAF6L) up-regulates Transcritpional_activation (phenotype) (indirect).
  Evidence (PMID 15970593; Homo sapiens): Transcription initiation is a major regulatory step in eukaryotic gene expression. Co-activators establish transcriptionally competent promoter architectures and chromatin signatures to allow the formation of the pre-initiation complex (PIC), comprising RNA polymerase II (Pol II) and general transcription factors (GTFs). this observation appears remarkably prevalent for chromatin-modifying and remodeling complexes. Here, we use the modular organization of the evolutionary conserved Spt-Ada-Gcn5 acetyltransferase (SAGA) complex as a paradigm to illustrate how co-activators share and combine a relatively limited set of functional tools.
3. Nucleosome_H2A.Z.1 variant (complex: H2BC11, H2AZ1, H4C1, H3C1) down-regulates Transcritpional_activation (phenotype) (indirect).
  Evidence (PMID 15623580; Homo sapiens): All these studies indicate the possibility that disruption of nucleosomes can take place independently of replication and can be coupled with transcription.The exchange of core histones on mitotic chromatin at anaphase and telophase observed by FRAP may reflect the replacement of a subset of nucleosomes in genome regions that are transcriptionally reactivated in the earliest parts of the new cell cycle. This interpretation is consistent with evidence of chromatin remodeling and chromatin association with RNA pol II at the anaphase–telophase transition (Fig. 9; Prasanth et al., 2003). In situ incorporation of Br-U for 5 min at the same stage showed little labeling outside of NORs (Fig. 9), suggesting that the majority of transcription is yet to commence at this point. The replacement of core histones conceivably precedes transcription to allow the clearance of promoter regions for factors to engage.
4. Nucleosome_H2A.Z.2 variant (complex: H2BC11, H4C1, H3C1, H2AZ2) down-regulates Transcritpional_activation (phenotype) (indirect).
  Evidence (PMID 15623580; Homo sapiens): All these studies indicate the possibility that disruption of nucleosomes can take place independently of replication and can be coupled with transcription.The exchange of core histones on mitotic chromatin at anaphase and telophase observed by FRAP may reflect the replacement of a subset of nucleosomes in genome regions that are transcriptionally reactivated in the earliest parts of the new cell cycle. This interpretation is consistent with evidence of chromatin remodeling and chromatin association with RNA pol II at the anaphase–telophase transition (Fig. 9; Prasanth et al., 2003). In situ incorporation of Br-U for 5 min at the same stage showed little labeling outside of NORs (Fig. 9), suggesting that the majority of transcription is yet to commence at this point. The replacement of core histones conceivably precedes transcription to allow the clearance of promoter regions for factors to engage.
5. Nucleosome_H3.1 variant (complex: H2AC4, H2BC11, H4C1, H3C1, Histone H2A) down-regulates Transcritpional_activation (phenotype) (indirect).
  Evidence (PMID 15623580; Homo sapiens): All these studies indicate the possibility that disruption of nucleosomes can take place independently of replication and can be coupled with transcription.The exchange of core histones on mitotic chromatin at anaphase and telophase observed by FRAP may reflect the replacement of a subset of nucleosomes in genome regions that are transcriptionally reactivated in the earliest parts of the new cell cycle. This interpretation is consistent with evidence of chromatin remodeling and chromatin association with RNA pol II at the anaphase–telophase transition (Fig. 9; Prasanth et al., 2003). In situ incorporation of Br-U for 5 min at the same stage showed little labeling outside of NORs (Fig. 9), suggesting that the majority of transcription is yet to commence at this point. The replacement of core histones conceivably precedes transcription to allow the clearance of promoter regions for factors to engage.
6. Nucleosome_H3.1t variant (complex: H2AC4, H2BC11, H4C1, H3-4) down-regulates Transcritpional_activation (phenotype) (indirect).
  Evidence (PMID 15623580; Homo sapiens): All these studies indicate the possibility that disruption of nucleosomes can take place independently of replication and can be coupled with transcription.The exchange of core histones on mitotic chromatin at anaphase and telophase observed by FRAP may reflect the replacement of a subset of nucleosomes in genome regions that are transcriptionally reactivated in the earliest parts of the new cell cycle. This interpretation is consistent with evidence of chromatin remodeling and chromatin association with RNA pol II at the anaphase–telophase transition (Fig. 9; Prasanth et al., 2003). In situ incorporation of Br-U for 5 min at the same stage showed little labeling outside of NORs (Fig. 9), suggesting that the majority of transcription is yet to commence at this point. The replacement of core histones conceivably precedes transcription to allow the clearance of promoter regions for factors to engage.
7. Nucleosome_H3.3 variant (complex: H2AC4, H2BC11, H4C1, H3-3A) down-regulates Transcritpional_activation (phenotype) (indirect).
  Evidence (PMID 15623580; Homo sapiens): All these studies indicate the possibility that disruption of nucleosomes can take place independently of replication and can be coupled with transcription.The exchange of core histones on mitotic chromatin at anaphase and telophase observed by FRAP may reflect the replacement of a subset of nucleosomes in genome regions that are transcriptionally reactivated in the earliest parts of the new cell cycle. This interpretation is consistent with evidence of chromatin remodeling and chromatin association with RNA pol II at the anaphase–telophase transition (Fig. 9; Prasanth et al., 2003). In situ incorporation of Br-U for 5 min at the same stage showed little labeling outside of NORs (Fig. 9), suggesting that the majority of transcription is yet to commence at this point. The replacement of core histones conceivably precedes transcription to allow the clearance of promoter regions for factors to engage.